Organism: Homo sapiens
EC: 2.7.1.91

Function:
Catalyzes the phosphorylation of sphingosine to form sphingosine 1-phosphate (SPP), a lipid mediator with both intra- and extracellular functions. Also acts on D-erythro-sphingosine and to a lesser extent sphinganine, but not other lipids, such as D,L-threo-dihydrosphingosine, N,N-dimethylsphingosine, diacylglycerol, ceramide, or phosphatidylinositol.

Reactions catalysed:
Glucosa => Glucosa 6-fosfato

Enzyme or complex: Hexoquinasa (Sphingosine kinase 1, SPHK1, UniProt Q9NYA1)